thiamin diphosphate biosynthesis II (Bacillus) (PWY-6893)

Organism: Pseudomonas aeruginosa PAO1
Source: PAMDB

Proteins:
Thiamine-monophosphate kinase (thiL, PA4051); Thiamine-phosphate pyrophosphorylase (thiE, PA3976)

Metabolites:
H+; 4-amino-2-methyl-5-diphosphomethylpyrimidine; 2-(2-carboxy-4-methylthiazol-5-yl)ethyl+phosphate; CO2; diphosphate; ATP; thiamin+phosphate; thiamin+diphosphate; ADP